Starch and sucrose metabolism in Candidatus Midichloria mitochondrii
Subsystem of Lesiczka2024 - Genome-scale Metabolic Model Midichloria mitochondrii (BioModels MODEL2404170001), a genome-scale metabolic model of Candidatus Midichloria mitochondrii. It holds 2 reactions and 2 genes.
The model assigns no subsystems; reactions are grouped by the KEGG pathway of their KEGG reaction, so a group may be only a fragment of its pathway.

1. UTP-glucose-1-phosphate uridylyltransferase (irreversible), EC 2.7.7.64, 2.7.7.9
   D-Glucose 1-phosphate + H+ + UTP => Diphosphate + UDPglucose  (cytosol)
   Genes: Ir9_Mm_00470
   Rhea 19889, 19890; KEGG R00289; MetaNetX MNXR143121

2. B phosphoglucomutase, EC 5.4.2.6
   Beta D glucose 6 phosphate <=> Beta D Glucose 1 phosphate  (cytosol)
   Genes: Ir9_Mm_00342
   Rhea 20113, 20114; KEGG R02728; MetaNetX MNXR102549

Genes: Ir9_Mm_00470, Ir9_Mm_00342